Reaction: ethanol + NADP(+) + resorufin = 7-ethoxyresorufin + O2 + NADPH
Not balanced or not checked.
Compounds:
- ethanol (MNXM1108092; chebi:16236), C2H6O, charge 0, SMILES CCO
- NADP(+) (MNXM5; chebi:58349), C21H25N7O17P3, charge -3, SMILES NC(=O)C1=CC=C[N+]([C@@H]2O[C@H](COP(=O)([O-])OP(=O)([O-])OC[C@H]3O[C@@H](N4C=NC5=C4N=CN=C5N)[C@H](OP(=O)([O-])[O-])[C@@H]3O)[C@@H](O)[C@H]2O)=C1
- resorufin (MNXM80720; chebi:51602), C12H7NO3, charge 0, SMILES O=C1C=CC2=NC3=CC=C(O)C=C3OC2=C1
- 7-ethoxyresorufin (MNXM39100; chebi:34480), C14H11NO3, charge 0, SMILES CCOC1=CC=C2N=C3C=CC(=O)C=C3OC2=C1
- O2 (MNXM735438; chebi:15379), O2, charge 0, SMILES O=O
- NADPH (MNXM738702; chebi:57783), C21H26N7O17P3, charge -4, SMILES NC(=O)C1=CN([C@@H]2O[C@H](COP(=O)([O-])OP(=O)([O-])OC[C@H]3O[C@@H](N4C=NC5=C4N=CN=C5N)[C@H](OP(=O)([O-])[O-])[C@@H]3O)[C@@H](O)[C@H]2O)C=CC1

The same reaction in each source database:
- SABIO-RK: H+ + NADPH + O2 + 7-Ethoxyresorufin = Ethanol + NADP+ + Resorufin

Names: unspecific monooxygenase
EC numbers: 1.14.14.1 (unspecific monooxygenase)
Source identifiers: SABIO-RK 9982
MetaNetX MNXR134167
